DNA-with-3-prime-pp-5-prime-A-cap (cpd37267) in ModelSEED biochemistry

formula C15H20N5O15P3R2, charge -2; SMILES *OP(=O)([O-])OC[C@H]1O[C@@H](*)C[C@@H]1OP(=O)([O-])OP(=O)(O)OC[C@H]1O[C@@H](n2cnc3c(N)ncnc32)[C@H](O)[C@@H]1O

Synonyms: a DNA with a 3'-terminal pp5'A cap; a [DNA]-3'-(5'-diphosphoadenosine)

MetaCyc DNA-with-3-prime-pp-5-prime-A-cap

Formed in:
- ATP + 2 H+ + 3-Prime-Phosphate-Terminated-DNAs <=> PPi + DNA-with-3-prime-pp-5-prime-A-cap (rxn42963, EC 6.5.1.M2)
- 3 H+ + 3-Prime-Phosphate-Terminated-DNAs + DNA-Ligase-L-lysine-adenylate <=> BCCP-monomers + DNA-with-3-prime-pp-5-prime-A-cap (rxn44735)